MNXR185505: mannosyl-oligosaccharide 1,2-alpha-mannosidase

Reaction: N(4)-{alpha-D-Man-(1->2)-alpha-D-Man-(1->2)-alpha-D-Man-(1->3)-[alpha-D-Man-(1->2)-alpha-D-Man-(1->3)-[alpha-D-Man-(1->6)]-alpha-D-Man-(1->6)]-beta-D-Man-(1->4)-beta-D-GlcNAc-(1->4)-beta-D-GlcNAc}-L-Asn residue + H2O = beta-D-mannose + N(4)-(alpha-D-Man-(1->2)-alpha-D-Man-(1->3)-[alpha-D-Man-(1->2)-alpha-D-Man-(1->3)-[alpha-D-Man-(1->6)]-alpha-D-Man-(1->6)]-beta-D-Man-(1->4)-beta-D-GlcNAc-(1->4)-beta-D-GlcNAc)-L-Asn residue
Mass and charge balanced.
Compounds:
- N(4)-{alpha-D-Man-(1->2)-alpha-D-Man-(1->2)-alpha-D-Man-(1->3)-[alpha-D-Man-(1->2)-alpha-D-Man-(1->3)-[alpha-D-Man-(1->6)]-alpha-D-Man-(1->6)]-beta-D-Man-(1->4)-beta-D-GlcNAc-(1->4)-beta-D-GlcNAc}-L-Asn residue (MNXM62949; chebi:60629), C68H112N4O52*2, charge 0, SMILES [*]N[C@@H](CC(=O)N[C@@H]1O[C@H](CO)[C@@H](O[C@@H]2O[C@H](CO)[C@@H](O[C@@H]3O[C@H](CO[C@H]4O[C@H](CO[C@H]5O[C@H](CO)[C@@H](O)[C@H](O)[C@@H]5O)[C@@H](O)[C@H](O[C@H]5O[C@H](CO)[C@@H](O)[C@H](O)[C@@H]5O[C@H]5O[C@H](CO)[C@@H](O)[C@H](O)[C@@H]5O)[C@@H]4O)[C@@H](O)[C@H](O[C@H]4O[C@H](CO)[C@@H](O)[C@H](O)[C@@H]4O[C@H]4O[C@H](CO)[C@@H](O)[C@H](O)[C@@H]4O[C@H]4O[C@H](CO)[C@@H](O)[C@H](O)[C@@H]4O)[C@@H]3O)[C@H](O)[C@H]2NC(C)=O)[C@H](O)[C@H]1NC(C)=O)C([*])=O
- H2O (WATER; mnx:WATER), H2O, charge 0, SMILES [H]O[H]
- beta-D-mannose (MNXM731842; chebi:28563), C6H12O6, charge 0, SMILES OC[C@H]1O[C@@H](O)[C@@H](O)[C@@H](O)[C@@H]1O
- N(4)-(alpha-D-Man-(1->2)-alpha-D-Man-(1->3)-[alpha-D-Man-(1->2)-alpha-D-Man-(1->3)-[alpha-D-Man-(1->6)]-alpha-D-Man-(1->6)]-beta-D-Man-(1->4)-beta-D-GlcNAc-(1->4)-beta-D-GlcNAc)-L-Asn residue (MNXM742295; chebi:139497), C62H102N4O47*2, charge 0, SMILES [*]N[C@@H](CC(=O)N[C@@H]1O[C@H](CO)[C@@H](O[C@@H]2O[C@H](CO)[C@@H](O[C@@H]3O[C@H](CO[C@H]4O[C@H](CO[C@H]5O[C@H](CO)[C@@H](O)[C@H](O)[C@@H]5O)[C@@H](O)[C@H](O[C@H]5O[C@H](CO)[C@@H](O)[C@H](O)[C@@H]5O[C@H]5O[C@H](CO)[C@@H](O)[C@H](O)[C@@H]5O)[C@@H]4O)[C@@H](O)[C@H](O[C@H]4O[C@H](CO)[C@@H](O)[C@H](O)[C@@H]4O[C@H]4O[C@H](CO)[C@@H](O)[C@H](O)[C@@H]4O)[C@@H]3O)[C@H](O)[C@H]2NC(C)=O)[C@H](O)[C@H]1NC(C)=O)C([*])=O
EC numbers: 3.2.1.113 (mannosyl-oligosaccharide 1,2-alpha-mannosidase)

The same reaction in each source database:
- MetaCyc RXN-18924: Man8(GlcNAc)2-[protein] (isomer 8A1,2,3B2,3) + H2O => Man7GlcNAc2-[protein] (isomer 7A1,2,3B2) + beta-D-mannopyranose
- ModelSEED rxn44052: H2O + Man8GlcNAc2-protein-A123B23 = beta-D-Mannose + Man7GlcNAc2-protein-A123B2
